L-tryptophan biosynthesis in Shewanella sp. (strain MR-4)

Class: Amino-acid biosynthesis

Sub-pathway: L-tryptophan from chorismate
Step 2 of 5: Anthranilate phosphoribosyltransferase, gene trpD (Shewmr4_1460), UniProt Q0HK79, EC 2.4.2.18
  N-(5-phospho-beta-D-ribosyl)anthranilate + diphosphate = 5-phospho-alpha-D-ribose 1-diphosphate + anthranilate [RHEA:11768]
  Cofactors: Mg(2+)
  Function: Catalyzes the transfer of the phosphoribosyl group of 5-phosphorylribose-1-pyrophosphate (PRPP) to anthranilate to yield N-(5'-phosphoribosyl)-anthranilate (PRA).
  Evidence for the pathway: by sequence model
Step 5 of 5: Tryptophan synthase beta chain, gene trpB (Shewmr4_1458), UniProt Q0HK81, EC 4.2.1.20
  (1S,2R)-1-C-(indol-3-yl)glycerol 3-phosphate + L-serine = D-glyceraldehyde 3-phosphate + L-tryptophan + H2O [RHEA:10532]
  Cofactors: pyridoxal 5'-phosphate
  Function: The beta subunit is responsible for the synthesis of L-tryptophan from indole and L-serine.
  Evidence for the pathway: by sequence model
